Organism: Homo sapiens
Source: HTRIdb
Content: experimentally verified transcription factor binding to human genes, grouped by technique and paper

Dnase I Footprinting, PMID 1984681 (1):
HBB

Transcription factor: DLX4 (distal-less homeobox 4)
